CABP4 (Homo sapiens): relations recorded in Comparative Toxicogenomics Database
Pathway Commons computed the links between genes from records about chemicals. Many just mean that two genes share a chemical or a treatment in the cited papers.

CABP4 has its expression controlled by INS [PMID 28628672].
CABP4 is affected by 3-isobutyl-1-methyl-7H-xanthine [PMID 28628672]; N,N-diethyl-m-toluamide [PMID 27091632]; bis(2-ethylhexyl) phthalate [PMID 31163220]; bisphenol A [PMID 20170705]; bisphenol F [PMID 28628672]; dexamethasone [PMID 28628672]; fipronil [PMID 27091632]; indometacin [PMID 28628672]; valproic acid [PMID 29154799]; zinc sulfate [PMID 16330358].